MNXR183452: protopanaxadiol,NADPH:O2 oxidoreductase (6alpha-hydroxylating)

Reaction: (20S)-protopanaxatriol (MNXM145876) + NADP(+) (MNXM5) + H2O (WATER) = H(+) (MNXM1) + (20S)-protopanaxadiol (MNXM727267) + O2 (MNXM735438) + NADPH (MNXM738702)
Mass and charge balanced.
Compounds:
- (20S)-protopanaxatriol (MNXM145876; chebi:75951), C30H52O4, charge 0, SMILES CC(C)=CCC[C@](C)(O)[C@H]1CC[C@]2(C)[C@@H]1[C@H](O)C[C@@H]1[C@@]3(C)CC[C@H](O)C(C)(C)[C@@H]3[C@@H](O)C[C@]12C
- NADP(+) (MNXM5; chebi:58349), C21H25N7O17P3, charge -3, SMILES NC(=O)C1=CC=C[N+]([C@@H]2O[C@H](COP(=O)([O-])OP(=O)([O-])OC[C@H]3O[C@@H](N4C=NC5=C4N=CN=C5N)[C@H](OP(=O)([O-])[O-])[C@@H]3O)[C@@H](O)[C@H]2O)=C1
- H2O (WATER; mnx:WATER), H2O, charge 0, SMILES [H]O[H]
- H(+) (MNXM1; mnx:PROTON), H, charge 1, SMILES [H+]
- (20S)-protopanaxadiol (MNXM727267; chebi:75950), C30H52O3, charge 0, SMILES CC(C)=CCC[C@](C)(O)[C@H]1CC[C@]2(C)[C@@H]1[C@H](O)C[C@@H]1[C@@]3(C)CC[C@H](O)C(C)(C)[C@@H]3CC[C@]12C
- O2 (MNXM735438; chebi:15379), O2, charge 0, SMILES O=O
- NADPH (MNXM738702; chebi:57783), C21H26N7O17P3, charge -4, SMILES NC(=O)C1=CN([C@@H]2O[C@H](COP(=O)([O-])OP(=O)([O-])OC[C@H]3O[C@@H](N4C=NC5=C4N=CN=C5N)[C@H](OP(=O)([O-])[O-])[C@@H]3O)[C@@H](O)[C@H]2O)C=CC1
EC numbers: 1.14.13.184 (Transferred entry: 1.14.14.121)

The same reaction in each source database:
- ModelSEED rxn40346 (protopanaxadiol,NADPH:O2 oxidoreductase (6alpha-hydroxylating)): NADPH + O2 + H+ + Protopanaxadiol = H2O + NADP + Protopanaxatriol
